hypothetical protein (PA0910)

Organism: Pseudomonas aeruginosa PAO1
Location: Unknown
General function: cellular response to DNA damage stimulus, autolysis